Pathway figure: Glutathione Metabolism in Plants under Stress: Beyond Reactive Oxygen Species Detoxification
Paper: Glutathione Metabolism in Plants under Stress: Beyond Reactive Oxygen Species Detoxification. Sonia Dorion, et al. Metabolites. 2021 Sep;11(9):641. PMC8464934, F3
Automatic matches of the figure's words to Homo sapiens gene names (unchecked): HAGH, DLD, TNFSF14, ME2, CELSR1, PCDHB11

Caption: Organization and compartmentation of the glyoxalase pathway in Arabidopsis. Arrows indicate metabolic fluxes and inter-compartment transport. Metabolites are in black, and enzymes in blue. The enzymes GLXI and GLXII detoxify methylglyoxal to D-lactate in the cytosol and the chloroplast. The two reactions sequence uses and regenerates GSH. In the mitochondrion, D-lactate formed by GLXII is metabolized to pyruvate by a D-LDH. Isoforms of GLXI are also reported in the nucleus, the endoplasmic reticulum and the peroxisome. The heatmap recapitulates the main regulatory features discussed in the text (regulation at the gene and enzyme levels). Green: positive effect; red, negative effect; grey: no effect or not discussed. Me2+, requirement for divalent metal cations.
